Operon: yecR
Species: Escherichia coli K-12 MG1655
Database: RegulonDB 14.5
Location: 1988222-1988545, forward strand
Promoter sequences: the transcription start is the capital letter

Genes in order:
1. yecR (b1904): lipoprotein YecR

Transcription units:
- yecR, from promoter yecRp, start -22 from yecR, sequence gcctgccaggcgtcttttccggccattgtcgcagcactgtaacgcgtaaaatagtgctttCtcttactcttctggctggac; activated by FNR, FlhDC. Unrated evidence.
